ITGA4-ITGB1-EMILIN1 complex

Organism: Homo sapiens

Subunits:
EMILIN-1 (EMILIN1, UniProt Q9Y6C2). May be responsible for anchoring smooth muscle cells to elastic fibers, and may be involved not only in the formation of the elastic fiber, but also in the processes that regulate vessel assembly. Has cell adhesive capacity.
Integrin alpha-4 (ITGA4, UniProt P13612). Integrins alpha-4/beta-1 (VLA-4) and alpha-4/beta-7 are receptors for fibronectin. They recognize one or more domains within the alternatively spliced CS-1 and CS-5 regions of fibronectin. They are also receptors for VCAM1. Integrin alpha-4/beta-1 recognizes the sequence Q-I-D-S in VCAM1. Integrin alpha-4/beta-7 is also a receptor for MADCAM1. It recognizes the sequence L-D-T in MADCAM1. On activated endothelial cells integrin VLA-4 triggers homotypic aggregation for most VLA-4-positive leukocyte cell lines. It may also participate in cytolytic T-cell interactions with target cells.
Integrin beta-1 (ITGB1, UniProt P05556)